Possible Homo sapiens genes, matched automatically to the figure's text: MTOR, EPAS1, HIF1A

Caption: A schematic representation of the signaling pathway linking sympathetic nerve activity and HIF-α isoform dysregulation leading to imbalance of pro- and anti-oxidant enzymes. Key: mAChR, muscarinic acetylcholine receptors; mTOR, mammalian target of rapamycin; HIF-1, hypoxia-inducible factor 1 and HIF-2, hypoxia-inducible factor 2.
Paper: Neuromolecular Mechanisms Mediating the Effects of Chronic Intermittent Hypoxia on Adrenal Medulla. Ganesh K. Kumar, et al. Respir Physiol Neurobiol. ;209:115-119. PMC4373452, Figure 3
Pathway figure: A schematic representation of the signaling pathway linking sympathetic nerve activity and HIFA isoform dysregulation leading to imbalance of pro- and anti-oxidant enzymes
